# enamidase
EC 3.5.2.18
Class: Hydrolases > Acting on carbon-nitrogen bonds, other than peptide bonds > In cyclic amides
Systematic name: 6-oxo-1,4,5,6-tetrahydronicotinate amidohydrolase

## Reaction
- 6-oxo-1,4,5,6-tetrahydronicotinate + 2 H2O = 2-formylglutarate + NH3

## Reactions in KEGG
- 6-Oxo-1,4,5,6-tetrahydronicotinate + 2 H2O <=> 2-Formylglutarate + Ammonia (R07984)

## Substrates
- 6-oxo-1,4,5,6-tetrahydronicotinate; H2O

## Products
- 2-formylglutarate; NH3

## Pathways
- Nicotinate and nicotinamide metabolism (map00760)
- Microbial metabolism in diverse environments (map01120)

## Comment
- Contains iron and Zn2+. Forms part of the nicotinate-fermentation catabolism pathway in Eubacterium barkeri. Other enzymes involved in this pathway are EC 1.17.1.5 (nicotinate dehydrogenase), EC 1.3.7.1 (6-hydroxynicotinate reductase), EC 1.1.1.291 (2-hydroxymethylglutarate dehydrogenase), EC 5.4.99.4 (2-methyleneglutarate mutase), EC 5.3.3.6 (methylitaconate Delta-isomerase), EC 4.2.1.85 (dimethylmaleate hydratase) and EC 4.1.3.32 (2,3-dimethylmalate lyase).

## Orthologs
- enamidase (ena, K15358)

## History
- EC 3.5.2.18 created 2006

## References
- Alhapel A et al. Molecular and functional analysis of nicotinate catabolism in Eubacterium barkeri. Proc Natl Acad Sci U S A 103:12341-6 (2006) PMID:16894175
